adenosine(2503) in 23S rRNA (cpd41817) in ModelSEED biochemistry

Consumed in:
- 2 S-Adenosyl-L-methionine + 2 reduced [2Fe-2S]-[ferredoxin] + adenosine(2503) in 23S rRNA <=> S-Adenosyl-homocysteine + L-Methionine + 5'-Deoxyadenosine + 2 oxidized [2Fe-2S]-[ferredoxin] + 8-methyladenosine(2503) in 23S rRNA (rxn51574)
- 2 S-Adenosyl-L-methionine + 2 reduced [2Fe-2S]-[ferredoxin] + adenosine(2503) in 23S rRNA <=> S-Adenosyl-homocysteine + L-Methionine + 5'-Deoxyadenosine + 2 oxidized [2Fe-2S]-[ferredoxin] + 2-methyladenosine(2503) in 23S rRNA (rxn51623)